# SOD2 (superoxide dismutase 2)

Organism: Homo sapiens
Source: PhosphoSitePlus regulatory sites

Modified sites with a known effect (5):
- K68 acetylation: NLNVTEEkYQEALAK | domain Sod_Fe_N | function: protein stabilization; intracellular localization; enzymatic activity, inhibited; activity, inhibited; protein conformation; enzymatic activity, altered | process: cell differentiation, inhibited; cell cycle regulation; carcinogenesis, induced; cell growth, induced; cell differentiation, induced; transcription, induced; signaling pathway regulation | note: MPC-SOD2-MYC signaling axis in the response of group 3 MB tumors towards IACS-010759 treatment, promotes MYC oxidation and degradation; dysregulated mitochondrial structure and localization, acetylation mimetic disrupts mitochondrial ultrastructure and metabolism. | PMID 21566644; 25908444; 27540894; 27721400; 28369333; 28584055; 28687409; 31160585; 31189433; 31591207; 33680286; 33867840; 37130865
- S106 phosphorylation: SIFWTNLsPNGGGEP | domain Sod_Fe_N | function: protein stabilization; enzymatic activity, induced | process: apoptosis, inhibited | note: mitochondrial apoptosis | PMID 23243068; 25578653
- K122 methylation: GELLEAIkRDFGSFD | domain Sod_Fe_C | process: cell cycle regulation | note: quiescent fibroblasts are dimethylated at K122, and R197 and are also dimethylated in proliferating cells | PMID 22710435
- K122 acetylation: GELLEAIkRDFGSFD | domain Sod_Fe_C | function: enzymatic activity, inhibited | process: signaling pathway regulation | note: MPC-SOD2-MYC signaling axis in the response of group 3 MB tumors towards IACS-010759 treatment, promotes MYC oxidation and degradation; regulates NLRP3 inflammasome assembly formation and activation, cytokine production | PMID 28584055; 37130865
- R197 dimethylation: YLQYKNVrPDYLKAI | domain Sod_Fe_C | process: cell cycle regulation | note: quiescent fibroblasts are dimethylated at K122, and R197 and are also dimethylated in proliferating cells | PMID 22710435

Protein type: EC 1.15.1.1; Mitochondrial; Oxidoreductase
UniProt: P04179
